MNXR203354: reaction in the MetaNetX namespace

Reaction: NADH + (R)-malate + 2 H(+) = (3R)-3-hydroxy-4-oxobutanoate + NAD(+) + H2O
Mass and charge balanced.
Compounds:
- NADH (MNXM10; chebi:57945), C21H27N7O14P2, charge -2, SMILES NC(=O)C1=CN([C@@H]2O[C@H](COP(=O)([O-])OP(=O)([O-])OC[C@H]3O[C@@H](N4C=NC5=C4N=CN=C5N)[C@H](O)[C@@H]3O)[C@@H](O)[C@H]2O)C=CC1
- (R)-malate (MNXM1608; chebi:15588), C4H4O5, charge -2, SMILES O=C([O-])C[C@@H](O)C(=O)[O-]
- H(+) (MNXM1; mnx:PROTON), H, charge 1, SMILES [H+]
- (3R)-3-hydroxy-4-oxobutanoate (MNXM148316; chebi:138809), C4H5O4, charge -1, SMILES O=C[C@H](O)CC(=O)[O-]
- NAD(+) (MNXM8; chebi:57540), C21H26N7O14P2, charge -1, SMILES NC(=O)C1=CC=C[N+]([C@@H]2O[C@H](COP(=O)([O-])OP(=O)([O-])OC[C@H]3O[C@@H](N4C=NC5=C4N=CN=C5N)[C@H](O)[C@@H]3O)[C@@H](O)[C@H]2O)=C1
- H2O (WATER; mnx:WATER), H2O, charge 0, SMILES [H]O[H]

The same reaction in each source database:
- Rhea 81419: (3R)-3-hydroxy-4-oxobutanoate + NAD(+) + H2O = (R)-malate + NADH + 2 H(+)
